PPP1R1C (Homo sapiens): relations recorded in HumanCyc
These relations were computed from reaction records, so a cited paper may support only one of the underlying steps.

PPP1R1C catalyses a step that precedes the step catalysed by GALNT1 [PMID 7592619, 8690719]; GALNT10; GALNT11; GALNT12; GALNT13; GALNT14; GALNT15; GALNT16; GALNT17; GALNT18; GALNT2; GALNT3; GALNT4; GALNT5; GALNT6; GALNT7; GALNT8; GALNT9; GALNTL6; OGT [PMID 2137449]; SELENOO [PMID 30270044].